# tripartite motif-containing protein 72
KEGG ortholog K12036
Symbol: TRIM72

## Functional classification
  KEGG Orthology (KO) > Brite Hierarchies > Protein families: genetic information processing > Membrane trafficking
  KEGG Orthology (KO) > Brite Hierarchies > Protein families: genetic information processing > Ubiquitin system
  Membrane trafficking > Exocytosis > Others > Others
  Ubiquitin system > Ubiquitin ligases (E3) > Single Ring-finger type E3 > TRIM/RBCC proteins

## Genes in model organisms
  Homo sapiens (human): TRIM72
  Mus musculus (house mouse): Trim72
  Rattus norvegicus (rat): Trim72

## References
  Cai C et al. MG53 nucleates assembly of cell membrane repair machinery. Nat Cell Biol 11:56-64 (2009) doi:10.1038/ncb1812
  Cai C et al. MG53 regulates membrane budding and exocytosis in muscle cells. J Biol Chem 284:3314-22 (2009) doi:10.1074/jbc.M808866200
